# GHRH signalling
Organism: Mus musculus
Source: CellChatDB v2

Ligand -> receptor pairs (+ joins subunits):
Ghrh -> Vipr1 (secreted signaling; PMID 10655511)
Ghrh -> Vipr2 (secreted signaling; PMID 10655511)
Ghrh -> Ghsr (secreted signaling; PMID 19088192)
Ghrh -> Ghrhr (secreted signaling; PMID 26917260)

Ligand-side genes: Ghrh (Somatoliberin)
Receptor genes: Ghrhr (Growth hormone-releasing hormone receptor); Ghsr (Growth hormone secretagogue receptor type 1); Vipr1 (Vasoactive intestinal polypeptide receptor 1); Vipr2 (Vasoactive intestinal polypeptide receptor 2)